Regulator: FOXI3 (forkhead box I3)
Species: Homo sapiens
Database: CollecTRI2
Regulator class: DNA-binding transcription factor
Content: signed links from curated resources and from text mining of abstracts (ExTRI2); counts in brackets are statements of an increase or a decrease

Activated targets (5):
- JAG1 (jagged canonical Notch ligand 1): ExTRI2; PMID 31412026
- FN1 (fibronectin 1): ExTRI2; PMID 31412026
- HEY1 (hes related family bHLH transcription factor with YRPW motif 1): ExTRI2; PMID 31412026
- HES1 (hes family bHLH transcription factor 1): ExTRI2; PMID 31412026
- ALCAM (activated leukocyte cell adhesion molecule): ExTRI2; PMID 31412026

Repressed targets (3):
- CDKN1A (cyclin dependent kinase inhibitor 1A): ExTRI2; PMID 26450968
- FGF19 (fibroblast growth factor 19): ExTRI2; PMID 26450968
- SFRP5 (secreted frizzled related protein 5): ExTRI2; PMID 26450968

Targets with no sign in the literature, given a positive sign by the database's default rules (6):
- SIX1 (SIX homeobox 1): ExTRI2; PMID 26550799
- PMEPA1 (prostate transmembrane protein, androgen induced 1): ExTRI2; PMID 35302162
- GATA3 (GATA binding protein 3): ExTRI2; PMID 26550799
- EYA1 (EYA transcriptional coactivator and phosphatase 1): ExTRI2; PMID 26550799
- JAG2 (jagged canonical Notch ligand 2): GEREDB; PMID 17555741
- WNT3 (Wnt family member 3): ExTRI2; PMID 35302162
